Valyl-tRNA synthetase (valS, b4258, UniProt P07118); also called Valine--tRNA ligase, ValRS

Organism: Escherichia coli K-12 MG1655
EC: 6.1.1.9
Location: Cytoplasm
General function: Involved in nucleotide binding
Specific function: Catalyzes the attachment of valine to tRNA(Val). As ValRS can inadvertently accommodate and process structurally similar amino acids such as threonine, to avoid such errors, it has a "posttransfer" editing activity that hydrolyzes mischarged Thr-tRNA(Val) in a tRNA-dependent manner

Pathways:
Aminoacyl-tRNA biosynthesis (ec00970); Valine, leucine and isoleucine biosynthesis (ec00290)

Reactions:
Adenosine triphosphate + tRNA(Val) + L-Valine <=> Adenosine monophosphate + Pyrophosphate + L-Valyl-tRNA(Val)
Adenosine triphosphate + L-Valine + tRNA(Val) <=> Adenosine monophosphate + Pyrophosphate + L-Valyl-tRNA(Val)
L-Valine + Adenosine triphosphate + Hydrogen ion + tRNA(Val) => Adenosine monophosphate + Pyrophosphate + L-Valyl-tRNA(Val)
Adenosine triphosphate + L-Valine + tRNA(Val) => Adenosine monophosphate + Pyrophosphate + L-valyl-tRNA(Val)

Metabolites:
Adenosine monophosphate; Adenosine triphosphate; Hydrogen ion; L-Valine; L-Valyl-tRNA(Val); Pyrophosphate

Gene Ontology:
Component: cell part; cytoplasm; intracellular part
Function: adenyl nucleotide binding; adenyl ribonucleotide binding; aminoacyl-tRNA ligase activity; ATP binding; binding; catalytic activity; ligase activity; ligase activity, forming aminoacyl-tRNA and related compounds; ligase activity, forming carbon-oxygen bonds; nucleoside binding; nucleotide binding; purine nucleoside binding; valine-tRNA ligase activity
Process: biosynthetic process; cellular macromolecule biosynthetic process; cellular macromolecule metabolic process; macromolecule biosynthetic process; macromolecule metabolic process; metabolic process; ncRNA metabolic process; RNA metabolic process; translation; tRNA aminoacylation; tRNA aminoacylation for protein translation; tRNA metabolic process; valyl-tRNA aminoacylation

References:
PMID 9278503, PMID 7610040, PMID 11313495, PMID 3317277, PMID 16738553, PMID 3275660, PMID 12475234, PMID 9298646